Organism: Drechslerella dactyloides (Nematode-trapping fungus) (Arthrobotrys dactyloides)

Member: Acyl-CoA dehydrogenase Dda_0189, gene Dda_0189, UniProt A0AAD6J5T3, EC 1.3.8.8
  a long-chain 2,3-saturated fatty acyl-CoA + oxidized [electron-transfer flavoprotein] + H(+) => a long-chain (2E)-enoyl-CoA + reduced [electron-transfer flavoprotein] [RHEA:17721]
  Cofactors: FAD
  Function: Catalyzes the first step in fatty acid beta-oxidation (FAO), which consists in the proR-proR stereospecific alpha,beta-dehydrogenation of fatty acyl-CoA thioesters using the electron transfer flavoprotein (ETF) as their physiologic electron acceptor (By similarity). Involved in trapping nematodes (PubMed:39597578).
  Evidence for the pathway: by similarity

Pathway: fatty acid beta-oxidation (lipid metabolism) in Drechslerella dactyloides (Nematode-trapping fungus) (Arthrobotrys dactyloides).
